Reaction: UDP + 4-Hydroxybiphenyl glucuronide = UDP-alpha-D-glucuronate + biphenyl-4-ol
Not balanced or not checked.

The same reaction in each source database:
- SABIO-RK: UDPglucuronate + 4-Hydroxybiphenyl = UDP + 4-Hydroxybiphenyl glucuronide

Names: glucuronosyltransferase
EC numbers: 2.4.1.17 (glucuronosyltransferase)
Source identifiers: SABIO-RK 13779
MetaNetX MNXR132327
